MNXR198664: delphinidin 3-glucoside rhamnosyltransferase

Reaction: UDP (MNXM1102128) + Tulipanin (MNXM1364290) = UDP-beta-L-rhamnose (MNXM1104675) + delphinidin 3-O-beta-D-glucoside (MNXM1368204)
Mass and charge balanced.
Compounds:
- UDP (MNXM1102128; chebi:58223), C9H11N2O12P2, charge -3, SMILES O=C1C=CN([C@@H]2O[C@H](COP(=O)([O-])OP(=O)([O-])[O-])[C@@H](O)[C@H]2O)C(=O)N1
- Tulipanin (MNXM1364290; chebi:80441), C27H31O16, charge 1, SMILES C[C@@H]1O[C@@H](OC[C@H]2O[C@@H](OC3=CC4=C(O)C=C(O)C=C4[O+]=C3C3=CC(O)=C(O)C(O)=C3)[C@H](O)[C@@H](O)[C@@H]2O)[C@H](O)[C@H](O)[C@H]1O
- UDP-beta-L-rhamnose (MNXM1104675; chebi:83836), C15H22N2O16P2, charge -2, SMILES C[C@@H]1O[C@H](OP(=O)([O-])OP(=O)([O-])OC[C@H]2O[C@@H](N3C=CC(=O)NC3=O)[C@H](O)[C@@H]2O)[C@H](O)[C@H](O)[C@H]1O
- delphinidin 3-O-beta-D-glucoside (MNXM1368204; chebi:144776), C21H20O12, charge 0, SMILES [O-]C1=C2C=C(O[C@@H]3O[C@H](CO)[C@@H](O)[C@H](O)[C@H]3O)C(C3=CC(O)=C(O)C(O)=C3)=[O+]C2=CC(O)=C1
EC numbers: 2.4.1; 2.4.1.-

The same reaction in each source database:
- KEGG R07903: Delphinidin 3-O-glucoside + UDP-L-rhamnose <=> Delphinidin 3-O-rutinoside + UDP
- MetaCyc RXN-15350 (delphinidin 3-glucoside rhamnosyltransferase): UDP-beta-L-rhamnose + delphinidin-3-O-beta-D-glucoside => delphinidin 3-O-rutinoside + UDP + H+
